Or6z6 (MGI:MGI:3031181)
Organism: Mus musculus
Type: Gene Ontology causal activity model

Annotated activities:
- Or6z6 acts causally upstream of or within sensory perception of smell [PMID 14611657]
- Or6z6 acts causally upstream of or within G protein-coupled receptor signaling pathway [PMID 14611657]
- Or6z6 has olfactory receptor activity [PMID 14611657]
Other statements:
- Or6z6 (located in membrane) [PMID 14611657]